Caption: An overview of 5-aminolevulinic acid (5-ALA) (Gliolan) guided surgery and sampling technique: (A) conventional white light view through the operating microscope of temporal lobe with partially resected GBM; (B) the same view under blue light demonstrating areas of 5-ALA-induced pink tumor fluorescence; (C) metabolic pathway for fluorescent protoporphyrin IX synthesis in GBM cells after exogenous administration of 5-ALA; and (D) representative image of multiregion surgical sampling from a GBM indicating typical sample locations.
Paper: Metabolism-based isolation of invasive glioblastoma cells with specific gene signatures and tumorigenic potential. Stuart James Smith, et al. Neurooncol Adv. 2020 Jan-Dec;2(1):vdaa087. PMC7462276, F1
Pathway figure: Metabolism-based isolation of invasive glioblastoma cells with specific gene signatures and tumorigenic potential
